# RPS27L
Organism: Homo sapiens
Identifier: Q71UM5
Protein name: Ribosomal protein eS27-like

Regulation collected from pathway and interaction resources:
MAP3K1 (Mitogen-activated protein kinase kinase kinase 1) acts on RPS27L [PhosphoPoint, SPIKE; PMID 14743216]
MAP3K3 (Mitogen-activated protein kinase kinase kinase 3) acts on RPS27L [PhosphoPoint, SPIKE; PMID 14743216]
TP53 (Cellular tumor antigen p53) activates RPS27L [SPIKE, Wang; PMID 18431400]
Signalling regulators without a cited paper, each acts on RPS27L: CDK2 [PhosphoSite, iPTMnet]
AR (Androgen receptor) regulates transcription of RPS27L [HTRIdb; PMID 20610535]
TP53 (Cellular tumor antigen p53) regulates transcription of RPS27L [DoRothEA-reviews, HOCOMOCO, PAZAR, ReMap, DoRothEA confidence A; PMID 18431400]
TP73 (Tumor protein p73) regulates transcription of RPS27L [HTRIdb; PMID 21245298]
Phosphorylation at Ser27 by CDK2 [PhosphoSite]

Intercellular roles and location: intracellular
NetPath pathways: Epidermal growth factor receptor (EGFR)